Schematic depiction of the regulatory network of YAP/TAZ
Control of tissue homeostasis, tumorigenesis, and degeneration by coupled bidirectional bistable switches. Diego Barra Avila, et al. PLoS Comput Biol. 2021 Nov;17(11):e1009606. PMC8641876, F1

LATS1/2 promotes the phosphorylation of YAP/TAZ [–], leading cytoplasmic accumulation and subsequent degradation of YAP/TAZ while YAP/TAZ promotes the transcription of LATS2 []. YAP/TAZ promotes the Notch signaling pathway by inducing transcription of JAG1, DLL1, and RBPJ [, ], while Notch signaling pathway promotes YAP/TAZ expression through RBPJ-binding to YAP1 promoter [, ]. SIRT1 promotes YAP through Pol II-dependent transcription [], while YAP/TAZ promotes SIRT1 transcription by upregulating MYC [, ].

Possible Homo sapiens genes, matched automatically to the figure's text: SIRT1, LATS1, LATS2
